RHEA:84895: 4-O-methyl-alpha-D-glucuronosyl-(1->2)-beta-D-xylose + H2O = beta-D-xylose + 4-O-methyl-beta-D-glucuronate

Left side:
- 4-O-methyl-alpha-D-glucuronosyl-(1->2)-beta-D-xylose [α-D-GlcpA4Me-(1→2)-β-D-Xylp(1−)]: CHEBI:234017; formula C12H19O11, charge -1; SMILES CO[C@H]1[C@H](O)[C@@H](O)[C@@H](O[C@@H]2[C@@H](O)[C@H](O)CO[C@H]2O)O[C@@H]1C(=O)[O-]
- H2O [water]: CHEBI:15377; formula H2O, charge 0; SMILES O
Right side:
- beta-D-xylose [β-D-xylose]: CHEBI:28161; formula C5H10O5, charge 0; SMILES O[C@@H]1[C@@H](O)[C@H](O)OC[C@H]1O
- 4-O-methyl-beta-D-glucuronate [4-O-methyl-β-D-glucuronate]: CHEBI:234000; formula C7H11O7, charge -1; SMILES CO[C@H]1[C@H](O)[C@@H](O)[C@H](O)O[C@@H]1C(=O)[O-]
Reaction SMILES (left to right): CO[C@H]1[C@H](O)[C@@H](O)[C@@H](O[C@@H]2[C@@H](O)[C@H](O)CO[C@H]2O)O[C@@H]1C(=O)[O-].[H]O[H]>>O[C@@H]1[C@@H](O)[C@H](O)OC[C@H]1O.CO[C@H]1[C@H](O)[C@@H](O)[C@H](O)O[C@@H]1C(=O)[O-]
Status: approved, chemically balanced.
Gene Ontology function: GO:0046559 alpha-glucuronidase activity
Specific form of: an alpha-D-glucuronoside + H2O = D-glucuronate + an alcohol (RHEA:20005)

Enzymes curated in Swiss-Prot (1 proteins, 1 organisms):
- Cellvibrio japonicus (strain Ueda107) (Pseudomonas fluorescens subsp. cellulosa): agu67A, Alpha-glucuronidase (B3PC73; physiological direction left-to-right; experimental; PMID:11937059, PMID:12169619)

Literature: PMID:11937059
